Pathway: glyoxylate cycle
Organism: Escherichia coli (strain K12)

Class: Carbohydrate metabolism

Sub-pathway: (S)-malate from isocitrate
Step 1 of 2: Isocitrate lyase, gene aceA (b4015), UniProt P0A9G6, EC 4.1.3.1
  D-threo-isocitrate = glyoxylate + succinate [RHEA:13245] PMID:3281659, PMID:7826335
  Cofactors: Mg(2+)
  Regulation: Activated by phosphorylation on histidine. Competitively inhibited by 3-phosphosglycerate, oxalate, malate, chloride, phosphate and sulfate ions, and uncompetitively inhibited by succinate and phosphoenolpyruvate (PEP).
  Evidence for the pathway: curator inference (PMID:15748982)
Step 2 of 2: Malate synthase A, gene aceB (b4014), UniProt P08997, EC 2.3.3.9
  glyoxylate + acetyl-CoA + H2O = (S)-malate + CoA + H(+) [RHEA:18181]
  Location: Cytoplasm
Step 2 of 2: Malate synthase G, gene glcB (b2976), UniProt P37330, EC 2.3.3.9
  glyoxylate + acetyl-CoA + H2O = (S)-malate + CoA + H(+) [RHEA:18181]
  Cofactors: Mg(2+)
  Location: Cytoplasm
  Evidence for the pathway: by sequence model
